Possible Homo sapiens genes, matched automatically to the figure's text: TLR2, TLR1, TLR6, TLR4, TLR5, IRAK1, MAL, MYD88, IRAK4, IRAK2, TRAF6, TRAF3, TBK1, IRF3

Caption: Lipopolysaccharide (LPS)‐ and serum amyloid A (SAA)‐mediated cellular production of inflammatory cytokines. Canonical pathway of LPS‐mediated release and nuclear translocation of nuclear factor‐kappa B (NF‐ κB) (based on O'Neill et al., ). IKK, IκB kinase complex; INF, interferon; IRF3, interferon regulatory factor 3; MyD88, myeloid differentiation primary response 88; NEMO, NF‐κB essential modulator; p50, NF‐κB subunit, p50; p65, transcription factor p65 also known as nuclear factor NF‐kappa‐B p65 subunit; RANTES, hemokine (C‐C motif) ligand 5; SAA, Serum amyloid A; TBK1, TANK‐binding kinase 1; TIRF, TIR‐domain‐containing adapter‐inducing interferon‐β; TLR, Toll‐like receptor; TRAF, TNF receptor associated factor; TRAM, TRIF‐related adaptor molecule.
Paper: No effects without causes: the Iron Dysregulation and Dormant Microbes hypothesis for chronic, inflammatory diseases. Douglas B. Kell, et al. Biol Rev Camb Philos Soc. 2018 Aug;93(3):1518-1557. PMC6055827, F4
Pathway figure: Lipopolysaccharide (LPS)‐ and serum amyloid A (SAA)‐mediated cellular production of inflammatory cytokines
